# tRNAPhe {7-[3-amino-3-(methoxycarbonyl)propyl]wyosine37-N}-methoxycarbonyltransferase
EC 2.3.1.231
Class: Transferases > Acyltransferases > Transferring groups other than aminoacyl groups
Systematic name: S-adenosyl-L-methionine:tRNAPhe {7-[(3S)-3-amino-3-(methoxycarbonyl)propyl]wyosine37-N}-methyltransferase (carbon dioxide-adding)
Also called: TYW4 (ambiguous); tRNA-yW synthesizing enzyme-4 (ambiguous)

[Reaction]
- S-adenosyl-L-methionine + 7-[(3S)-3-amino-3-(methoxycarbonyl)propyl]wyosine37 in tRNAPhe + CO2 = S-adenosyl-L-homocysteine + wybutosine37 in tRNAPhe

[Reactions in KEGG]
- 7-[(3S)-3-Amino-3-(methoxycarbonyl)propyl]wyosine in tRNA(Phe) + S-Adenosyl-L-methionine + CO2 <=> Wybutosine in tRNA(Phe) + S-Adenosyl-L-homocysteine (R10587)

[Substrates]
- S-adenosyl-L-methionine; 7-[(3S)-3-amino-3-(methoxycarbonyl)propyl]wyosine37 in tRNAPhe; CO2

[Products]
- S-adenosyl-L-homocysteine; wybutosine37 in tRNAPhe

[Comment]
- The enzyme is found only in eukaryotes, where it is involved in the biosynthesis of wybutosine, a hypermodified tricyclic base found at position 37 of certain tRNAs. The modification is important for translational reading-frame maintenance. In some species that produce hydroxywybutosine the enzyme uses 7-[2-hydroxy-3-amino-3-(methoxycarbonyl)propyl]wyosine37 in tRNAPhe as substrate. The enzyme also has the activity of EC 2.1.1.290, tRNAPhe [7-(3-amino-3-carboxypropyl)wyosine37-O]-methyltransferase [2].

[Orthologs]
- tRNA wybutosine-synthesizing protein 4 (PPM2, LCMT2, K15451): human LCMT2; budding yeast PPM2; Arabidopsis SBI1

[History]
- EC 2.3.1.231 created 2013

[References]
- Noma A et al. Biosynthesis of wybutosine, a hyper-modified nucleoside in eukaryotic phenylalanine tRNA. EMBO J 25:2142-54 (2006) PMID:16642040
- Suzuki Y et al. Structural basis of tRNA modification with CO2 fixation and methylation by wybutosine synthesizing enzyme TYW4. Nucleic Acids Res 37:2910-25 (2009) PMID:19287006
- Kato M et al. Crystal structure of a novel JmjC-domain-containing protein, TYW5, involved in tRNA modification. Nucleic Acids Res 39:1576-85 (2011) PMID:20972222
